EC 3.1.1.20: tannase (BRENDA) (part 12 of 13)
Reaction: digallate + H2O = 2 gallate

Cloning:
- 1.4 kb purified PCR product of tanLp1 gene cloned into pURI3 vector and transformed into Escherichia coli DH5alpha cells. Recombinant plasmids isolated and overexpressed in Escherichia coli JM109 (DE3); Lactiplantibacillus plantarum [Curiel 2009]
- cloned in Escherichia coli JM 109 and expressed in Aspergillus oryzae strain AO1, a tannase low-producing and nitrate reductase-deficient strain; Aspergillus oryzae [Hatamoto 1996]
- DNA and amino acid sequence determination and analysis, expressionin Escherichia coli strain DH5alpha; Staphylococcus lugdunensis [Noguchi 2007]
- DNA and amino acid sequence determination nand analysis, sequence comparisons and phylogenetic tree, recombinant expression in Pichia pastoris strain KM71 of the tannase, without the signal sequence, but with secretion signal sequence of Saccharomyces cerevisiae instead of the original signal sequence, the enzyme is secreted; Aspergillus niger [Fuentes-Garibay 2015]
- expressed in Arxula adeninivorans strain G1212; Blastobotrys adeninivorans [Boeer 2011]
- expressed in Escherichia coli BL21(DE3) and B834(DE3) cells; Lactiplantibacillus plantarum [Matoba 2013]
- expressed in Escherichia coli BL21(DE3) cells; uncultured bacterium, Lactiplantibacillus plantarum, Streptococcus gallolyticus [Yao 2011, Jimenez 2014a, Jimenez 2014b, Yao 2014a]
- expressed in Escherichia coli BL21-AI cells; Lactiplantibacillus plantarum [Wu 2013]
- expressed in Escherichia coli DH5alpha; Lactiplantibacillus plantarum [Iwamoto 2008]
- expressed in in Bacillus subtilis strain RIK 1285; Lactiplantibacillus pentosus, Lactiplantibacillus plantarum, Lactiplantibacillus paraplantarum [Ueda 2014]
- expressed in Pichia pastoris strain GS115; Aspergillus oryzae [Yu 2008]
- expressed in Pichia pastoris strain RIB40; Aspergillus oryzae [Mizuno 2014]
- expression in Escherichia coli; Clostridium butyricum [Ristinmaa 2022]
- gene AotanB, DNA and amino acid sequence determination and analysis, sequence comparisons and phylogenetic tree, without the signal sequence, but with secretion signal sequence of Saccharomyces cerevisiae instead of the original signal sequence, recombinant expression in Pichia pastoris strain GS115 from vector pPICZalphaA, the enzyme is secreted into the medium. Recombinant AoTanB is highly expressed by incubation at 18°C compared to 30°C; Aspergillus oryzae [Koseki 2018]
- gene bpfae12, phylogenetic analysis and tree, recombinant His-tagged enzyme expression in Escherichia coli strain BL21(DE3); Bacillus pumilus [Liang 2020]
- gene tan BLP, DNA and amino acid sequence determination and analysis; Streptomyces sp. [Roy 2018]
- gene tan7, recombinant expression in Aspergillus niger strain Bdel4, the recombinant enzyme is secreted to the culture medium; Aspergillus niger [Liu 2018]
- gene tanA, DNA and amino acid sequence determination and analysis, subcloning in Escherichia coli strain DH5alpha, recombinant expression of His6-tagged enzyme in Escherichia coli strain BL21(DE3); Staphylococcus lugdunensis [Chaitanyakumar 2016]
- gene tanA, recombinant expression of wild-type and mutant enzymes in Pichia pastoris strain GS115, recombinant AoTanA and its mutant variants are secreted using a Saccharomyces cerevisiae alpha-factor secretion signal peptide fusion, the recombinant proteins accumulate in the culture broth; Aspergillus oryzae [Koseki 2017]
- gene tanLpl, recombinant expression of His-tagged wild-type and mutant enzymes in Escherichia coli strain BL21(DE3); Lactiplantibacillus plantarum [Wang 2018]
- recombinant ATAN1 gene overexpressed in the auxotrophic mutant strain Arxula adeninivorans G1212 [DELTAatrp1] under the control of the strong, constitutive TEF1 promoter. Expression module assembled in the plasmid pGH101-TEF1-ATAN1 and used to construct YIEC101-TEF1-ATAN1 for transformation of Arxula host cells; Blastobotrys adeninivorans [Boeer 2009]
- recombinant expression of C-terminally His-tagged wild-type and mutant enzymes in Escherichia coli strain BL21(DE3); Streptomyces sviceus [Wang 2018]
- tanA gene; Staphylococcus lugdunensis [Noguchi 2010]

Purification:
- 142fold; Cryphonectria parasitica [Aguilar 2001]
- 1910fold to apparent homogeneity; Quercus robur [Niehaus 1997]
- 2 isoenzymes; Aspergillus oryzae [Aguilar 2001]
- 24fold; Penicillium chrysogenum [Rajakumar 1983]
- 29.1fold; Aspergillus niger [Barthomeuf 1994]
- 30fold; Aspergillus flavus [Yamada 1968a, Yamada 1968b]
- 613fold; Candida sp. (in: Saccharomycetales) [Aoki 1976b]
- acetone precipitation; Aspergillus tamarii [Costa 2008]
- acetone precipitation and G25 Sephadex gel filtration; Aspergillus niger [Ramos 2011]
- ammonium sulfate precipitation; Paecilomyces variotii, Aspergillus niger [Battestin 2008, Zhang 2014]
- ammonium sulfate precipitation and DEAE cellulose column chromatography; Penicillium chrysogenum [Gayen 2013]
- ammonium sulfate precipitation and DEAE-cellulose column chromatography (overall purification of 39.74fold with a yield of 19.29%); Aspergillus heteromorphus [Chhokar 2010b]
- ammonium sulfate precipitation and ultrafiltration; Lysinibacillus sphaericus [Raghuwanshi 2011]
- ammonium sulfate precipitation followed by Sephadex G-75 gel filtration; Bacillus subtilis [Jana 2014]
- ammonium sulfate precipitation, DEAE cellulose column chromatography, and Sephadex G-100 gel filtration; Enterobacter sp. [Sharma 2011]
- ammonium sulfate precipitation, Q-Sepharose column chromatography, hydroxylapatite column chromatography, and Mono-Q column chromatography; Lactiplantibacillus plantarum [Iwamoto 2008]
- ammonium sulfate precipitation, Q-Sepharose column chromatography, hydroxylapatite column chromatography, and MonoQ column chromatography; Lactiplantibacillus plantarum [Jana 2014]
- aquaeous two-phase extraction with 17% (w/v) sodium citrate and 18.18% (w/v) PEG 1000 at pH 7.0; Aspergillus ficuum [Ma 2015]
- best at pH 5.5, overview, 51fold; Aspergillus niger [Bhardwaj 2003]
- by ammonium sulfate precipitation followed by ion-exchange chromatography, 19.5folf with 13.5% yield, to homogeneity; Aspergillus awamori [Chhokar 2010a]
- DEAE-cellulose chromatography followed by Sephadex G-100 gel filtration; Enterobacter sp. [Jana 2014]
- DEAE-cellulose column chromatography and Sephacryl S-200 gel filtration; Aspergillus nidulans [Goncalves 2011]
- DEAE-Sepharose column chromatography and Q-Sepharose column chromatography; Aspergillus nidulans [Goncalves 2013]
- endogenous and recombinant tannases purified by ion-exchange chromatography and gel filtration; Blastobotrys adeninivorans [Boeer 2009]
- intracellular tannase partially; Aspergillus sp. [Li 2006]
- isoelectric focusing, High Q column chromatography, High Trap Q column chromatography, High S column chromatography, and Superdex G-200 gel filtration; Aspergillus niger [Renovato 2011]
- native enzyme 135fold by ultrafiltration using 100 kDa molecular weight cut off and gel filtration; Talaromyces variabilis [Sharma 2007]
- native enzyme 24.21fold by ammonium sulfate fractionation and gel filtration; Kluyveromyces marxianus [Mahmoud 2018]
- native enzyme by acetone precipitation and anion exchange chromatography; Rhizopus arrhizus, Aspergillus foetidus [Mukherjee 2006]
- native enzyme by ammonium sulfate fractionation, SDS-PAGE, and anion exchange chromatography 19.3fold to homogeneity; Paecilomyces variotii [Battestin 2007b]
- native enzyme from production in a bioreactor by organic solvent precipitation and anion exchange chromatography; Aspergillus foetidus [Mukherjee 2007]
- native enzyme partially 10fold by ammonium sulfate precipitation followed by anion exchange chromatography; Paecilomyces variotii [Battestin 2007a]
- native extracellular enzyme 4.9fold from submerged fermentation broth by anion exchange chromatography, dialysis, and gel filtration, followed by another step of dialysis; Aspergillus fumigatus [Cavalcanti 2018]
- native extracellular enzyme partially about 2fold from fermentation broth by ammonium sulfate fractionation and dialysis; Streptomyces sp. [Roy 2018]
- native intracellular enzyme 36.7fold from submerged culture by ammonium sulfate fractionation, dialysis and desalting gel filtration, and two steps of gel filtration; Aspergillus oryzae [Abdel-Naby 2016]
- native isozymes TAH I and TAH II 7.9fold and 10.5fold, respectively, to homogeneity; Hypocreales sp. [Kasieczka-Burnecka 2007]
- Ni-NTA His Bind column chromatography; uncultured bacterium [Yao 2011]
- Ni-NTA His-Bind resin column chromatography; uncultured bacterium [Yao 2014a]
- Ni2+ affinity column chromatography; Lactiplantibacillus plantarum [Matoba 2013]
- nickel-affinity HisTrap column chromatography and Superdex 200 gel filtration; Lactiplantibacillus plantarum [Wu 2013]
- on affinity column; Lactiplantibacillus plantarum [Curiel 2009]
- partial purification by ammonium sulfate precipitation and aqueous two phase extraction with PEG6000; Aspergillus foetidus [Naidu 2008a]
- partial purification by HiTrap G25 gel filtration (5.4fold purification and 5.6fold concentration with a recovery yield higher than 90%); Aspergillus niger [Flores-Maltos 2011]
- partially; Bacillus cereus [Mondal 2001]
- partially purified by acetone precipitation, 2.33fold with 79.06% recovery; Hyalopus sp. [Mahapatra 2009]
- partially purified by DEAE-Sepharose column chromatography (21times with 62.5% recovery); Trametes elegans [Ordonez 2011]
- poorly activated Ni-IDA 6% agarose gels column chromatography; Lactiplantibacillus plantarum [Curiel 2010]
- purified by DEAE-cellulose chromatography using ammonium sulfate precipitate (30-80%); Perenniporia fraxinea [Kim 2019]
- purified from the strain AO1; Aspergillus oryzae [Hatamoto 1996]
- recombinant extracellular enzyme 1.3fold from Aspergillus niger strain Bdel4 culture medium by desalting gel filtration, and gel filtration; Aspergillus niger [Liu 2018]
- recombinant extracellular enzyme from Pichia pastoris strain KM71 culture supernatant by anion exchange chromatography; Aspergillus niger [Fuentes-Garibay 2015]
- recombinant His-tagged enzyme from Escherichia coli strain BL21(DE3); Bacillus pumilus [Liang 2020]
- recombinant His-tagged wild-type and mutant enzymes from Escherichia coli strain BL21(DE3) by nickel affinity chromatography and gel filtration; Lactiplantibacillus plantarum, Streptomyces sviceus [Wang 2018]
- recombinant His6-tagged enzyme from Escherichia coli strain BL21(DE3) by nickel affinity chromatography to homogeneity; Staphylococcus lugdunensis [Chaitanyakumar 2016]
- recombinant secreted enzyme from Pichia pastoris strain GS115 by anion exchange chromatography and gel filtration; Aspergillus oryzae [Koseki 2018]
- recombinant wild-type and mutant enzymes from Pichia pastoris strain GS115 by anion exchange chromatography, ultrafiltration, and gel filtration; Aspergillus oryzae [Koseki 2017]
- Sephadex G-200 gel filtration; Aspergillus awamori [Beena 2011]
- TALON metal affinity resin column chromatography; Lactiplantibacillus pentosus, Lactiplantibacillus plantarum, Lactiplantibacillus paraplantarum [Ueda 2014]
- Talon Superflow resin column chromatography; Streptococcus gallolyticus [Jimenez 2014b]
- to apparent homogeneity, by ultrafiltration, anion-exchange chromatography and gel filtration, with a final yield of 0.3%, 46fold; Aspergillus niger [Mata-Gomez 2009]
- to electrophoretic homogeneity through two-step column chromatography; Fusarium subglutinans [Hamdy 2008]
- to homogeneity from culture supernatant; Aspergillus niger [Ramirez-Coronel 2003]
- TSKgel DEAE-5PW column chromatography and G3000-SWXL gel filtration; Aspergillus oryzae [Mizuno 2014]
- ultrafiltration and Sephadex G-200 gel filtration; Talaromyces variabilis, Aspergillus awamori [Sharma 2008, Beena 2010]

Application:
- sensitive probe for determining the structure of naturally occurring gallic acid esters; Bacillus licheniformis [Mondal 2000]
- tannases are used in food industries during instant tea manufacture, wine and fruit juice clarification, and for the antinutritional reduction effects of tannins in animal feed. In addition, the enzyme reaction product gallic acid is used for propyl gallate and trimethropim synthesis. Propyl gallate is used as an antioxidant in fats, oils, and beverages, while trimethropim is an important antibacterial drug; Aspergillus niger [Fuentes-Garibay 2015]
- white-rot medicinal fungi from Phellinus pini, Fomes fomentarius, and Tyromyces pubescens are sources of tannase (induced by different carbon sources) for use in the food and pharmaceutical industries; Fomes fomentarius, Trametes pubescens, Porodaedalea pini [Prendecka 2016]
- agriculture (hydrolysable tannins, the derivatives of gallic acid (3,4,5-trihydroxyl benzoic acid) are toxic when taken in excess, leading to significant economic losses by morbidity and mortality in animals. The bacterium from rumen microbium producing tannase which catalyses degradation of hydrolysable tannins, and concurrently degrading euptox A, may have potential as microbial feed additives to increase utilization of plant biomass containing antinutritional phytometabolites); Klebsiella pneumoniae, Klebsiella variicola [Sharma 2017]
- agriculture (the enzyme is a food processing enzyme used in food, brewing, and feed industry); Aspergillus foetidus [Mukherjee 2007]
- biotechnology (hydrolysis of tannic acid by enzyme immobilized on alginate beads, enzyme retains about 85% of initial activity and is active after extensive reuse); Paecilomyces variotii [Mahendran 2006]
- biotechnology (immobilization of enzyme by microencapsulation with a coacervate calcium alginate membrane surrounding a liquid core. Yield is 36.8% of initial enzyme activity, pH stability and thermal stability improve after microencapsulation. Enzyme can be used for up to 15 runs); Aspergillus niger [Yu 2003]
- biotechnology (immobilization of the enzyme by microencapsulation with a coacervate calcium alginate membrane surrounding a liquid core improves the thermal and pH stability significantly); Aspergillus niger [Yu 2003]
- biotechnology (maximum production of enzyme by growth on coffee husk, supplemented with 0.6% tannic acid, and 50% w/v moisture); Lactobacillus sp. [Sabu 2006]
- biotechnology (production of enzyme by Aspergillus growing on fourfold diluted olive mill waste water is stable during more than 30 h and correlates with about 70% degradation of phenolic compounds present in the waste); Aspergillus niger [Aissam 2005]
- biotechnology (production of the enzyme for industrial purposes); Rhizopus arrhizus, Aspergillus fischeri, Aspergillus flavus, Aspergillus oryzae, Trichoderma viride, Fusarium solani, Aspergillus japonicus, Cryphonectria parasitica [Aguilar 2001]
- biotechnology (production of the enzyme for industrial purposes, usage in quality improvement in the production of beer, wine); Aspergillus niger [Aguilar 2001]
- biotechnology (synthesis both of ellagic acid and enzyme is maximal between 48 h and 72 h of growth of microorganism, at around 28 to 35°C and at about 5 g/l tannin); Aspergillus sp. [Huang 2004]
- biotechnology (synthesis of enzyme in fed-batch culture, at pH 5.0, achieves 7000 IU/l); Aspergillus oryzae [Zhong 2004]
- brewing (the enzyme is a food processing enzyme used in food, brewing, and feed industry); Aspergillus foetidus [Mukherjee 2007]
- degradation (TanSg1 is a tannase with potential industrial interest regarding the biodegradation of tannin waste or its bioconversion into biologically active products); Streptococcus gallolyticus [Jimenez 2014b]
- food industry (efficient hydrolysis of rosmarinic acid into more bioactive caffeic acid (CA) with 3,4-dihydroxyphenyllactic acid (DHPLA) by BpFae12 has promising applications for food products and pharmaceutic preparation. BpFae12 also shows outstanding enzyme activity toward other polyphenolic substrates widely distributed in animal feed. BpFae12 can release the phenolic compounds from forage and has potential values in the feed industry); Bacillus pumilus [Liang 2020]
- food industry (fruit juice debittering); Citrobacter freundii [Murugan 2008]
- food industry (tannase is a potential agent for the manufacture of instant tea (tea cream solubilisation)); Aspergillus awamori [Beena 2011]
- food industry (tannin acyl hydrolase catalyzes the hydrolysis of hydrolyzable tannins. It is used in the manufacture of instant tea and in the production of gallic acid); Aspergillus niger [Liu 2018]
- food industry (the enzyme could be used in the food processing industry); Paecilomyces variotii [Battestin 2007b]
- food industry (the enzyme is a food processing enzyme used in food, brewing, and feed industry); Aspergillus foetidus [Mukherjee 2007]
- food industry (the enzyme is found to be useful in the manufacture of instant tea, acron wine, coffee-flavoured soft drinks, clarification of beer and fruit juices); Bacillus licheniformis [Mohapatra 2007]
- food industry (the enzyme is used in food and beverage processing, and some of the major commercial applications are the preparation of instant tea, acorn liquor and production of gallic acid); Aspergillus niger, Rhizopus sp. [Ramirez 2008]
- food industry (the enzyme is used in the manufacture of instant tea, beer, fruit juices, some wines and gallic acid); Lactiplantibacillus plantarum, Aspergillus nidulans, Aspergillus niger, Paecilomyces variotii, Bacillus cereus, Bacillus licheniformis, Aspergillus phoenicis, Enterobacter sp., Aspergillus awamori, Aspergillus ochraceus, Aspergillus versicolor, Aspergillus aculeatus, Blastobotrys adeninivorans, Aspergillus tamarii, Talaromyces variabilis, Hypocreales sp., Trametes elegans, Hyalopus sp. [Yao 2014b]
- food industry (the enzyme is useful in the food-processing industry); Lactiplantibacillus plantarum [Rodriguez 2008]
- food industry (the use of Lactobacillus plantarum tannase is an adequate alternative to the fungal tannases currently used in the food industry. Use of tannase may provide an efficient means for obtaining molecules with valuable activities from the degradation of complex tannins present in food and agricultural wastes); Lactiplantibacillus plantarum [Curiel 2009]
- food industry the enzyme could find potential use in the food-processing industry; Paecilomyces variotii [Battestin 2007a]
- industry (in a short period of time the organism produces a large amount of tannase in an agricultural byproduct and cheap substrate like wheat bran, so in future, this organism can be applied for commercial tannase production. Broad range of pH and temperature stability of the enzyme can be exploited in various ways for pollution control in the leather industry and bioprocess industry in future); Hyalopus sp. [Mahapatra 2009]
- medicine (tanA detection via PCR is a useful method for the rapid and simple identification of Staphylococcus lugdunensis. Detection efficiency of tanA from feces is identical to that from pure culture. The tanA gene can be used as a standard identification marker. The high specificity allows for tanA to be used as an Staphylococcus lugdunensis identification marker in other assays, including DNA microarrays); Staphylococcus lugdunensis [Noguchi 2010]

References:
[Rajakumar 1983] Rajakumar, G.S.; Nandy, S.C. Isolation, purification, and some properties of Penicillium chrysogenum tannase (1983), Appl. Environ. Microbiol., 46, 525-527.
[Aoki 1976b] Aoki, K.; Shinke, R.; Nishira, H. Purification and some properties of yeast tannase (1976), Agric. Biol. Chem., 40, 79-85.
[Yamada 1968a] Yamada, H.; Adachi, O.; Watanabe, M.; Sato, N. Studies on fungal tannase. Part I. Formation, purification and catalytic properties of tannase of Aspergillus flavus (1968), Agric. Biol. Chem., 32, 1070-1078.
[Yamada 1968b] Yamada, H.; Adachi, O.; Watanabe, M.; Ogata, K. Tannase (tannin acyl hydrolase), a typical serine esterase (1968), Agric. Biol. Chem., 32, 257-258.
[Niehaus 1997] Niehaus, J.U.; Gross, G.G. A gallotannin degrading esterase from leaves of pedunculate oak (1997), Phytochemistry, 45, 1555-1560.
[Barthomeuf 1994] Barthomeuf, C.; Regerat, F.; Pourrat, H. Production, purification and characterization of a tannase from Aspergillus niger LCF 8 (1994), J. Ferment. Bioeng., 77, 320-323.
[Hatamoto 1996] Hatamoto, O.; Watarai, T.; Kikuchi, M.; Mizusawa, K.; Sekine, H. Cloning and sequencing of the gene encoding tannase and a structural study of the tannase subunit from Aspergillus oryzae (1996), Gene, 175, 215-221.
[Yu 2003] Yu, X.W.; Li, Y.Q.; Wang, C.X.; Wu, D. Immobilization of tannase by microencapsulation and its kinetic characteristics (2003), Biotechnol. Appl. Biochem., 40, 151-155.
[Aguilar 2001] Aguilar, C.N.; Gutierrez-Sanchez, G. Review: sources, properties, applications and potential uses of tannin acyl hydrolase (2001), Food Sci. Technol. Int., 7, 373-382.
[Mondal 2000] Mondal, K.C.; Pati, B.R. Studies on the extracellular tannase from newly isolated Bacillus licheniformis KBR 6 (2000), J. Basic Microbiol., 40, 223-232.
[Bhardwaj 2003] Bhardwaj, R.; Singh, B.; Bhat, T.K. Purification and characterization of tannin acyl hydrolase from Aspergillus niger MTCC 2425 (2003), J. Basic Microbiol., 43, 449-461.
[Mondal 2001] Mondal, K.C.; Banerjee, D.; Banerjee, R.; Pati, B.R. Production and characterization of tannase from Bacillus cereus KBR9 (2001), J. Gen. Appl. Microbiol., 47, 263-267.
[Ramirez-Coronel 2003] Ramirez-Coronel, M.A.; Viniegra-Gonzalez, G.; Darvill, A.; Augur, C. A novel tannase from Aspergillus niger with beta-glucosidase activity (2003), Microbiology, 149, 2941-2946.
[Mahendran 2006] Mahendran, B.; Raman, N.; Kim, D.J. Purification and characterization of tannase from Paecilomyces variotii: hydrolysis of tannic acid using immobilized tannase (2006), Appl. Microbiol. Biotechnol., 70, 444-450.
[Huang 2004] Huang, W.; Ni, J.; Borthwick, A.G.L. Biosynthesis of valonia tannin hydrolase and hydrolysis of valonia tannin to ellagic acid by Aspergillus SHL 6 (2004), Process Biochem., 40, 1245-1249.
[Sabu 2006] Sabu, A.; Augur, C.; Swati, C.; Pandey, A. Tannase production by Lactobacillus sp. ASR-S1 under solid-state fermentation (2006), Process Biochem., 41, 575-580.
[Zhong 2004] Zhong, X.; Peng, L.; Zheng, S.; Sun, Z.; Ren, Y.; Dong, M.; Xu, A. Secretion, purification, and characterization of a recombinant Aspergillus oryzae tannase in Pichia pastoris (2004), Protein Expr. Purif., 36, 165-169.
[Aissam 2005] Aissam, H.; Errachidi, F.; Penninckx, M.J.; Merzouki, M.; Benlemlih, M. Production of tannase by Aspergillus niger HA37 growing on tannic acid and Olive Mill Waste Waters (2005), World J. Microbiol. Biotechnol., 21, 609-614.
[Kasieczka-Burnecka 2007] Kasieczka-Burnecka, M.; Kuc, K.; Kalinowska, H.; Knap, M.; Turkiewicz, M. Purification and characterization of two cold-adapted extracellular tannin acyl hydrolases from an Antarctic strain Verticillium sp. P9 (2007), Appl. Microbiol. Biotechnol., 77, 77-89.
[Sharma 2007] Sharma, S.; Agarwal, L.; Saxena, R.K. Purification, immobilization and characterization of tannase from Penicillium variable (2007), Biores. Technol., 99, 2544-2551.
[Battestin 2007a] Battestin, V.; Macedo, G.A. Effects of temperature, pH and additives on the activity of tannase produced by Paecilomyces variotii (2007), Electron. J. Biotechnol., 10, 191-199.
[Battestin 2007b] Battestin, V.; Macedo, G.A. Purification and biochemical characterization of tannase from a newly isolated strain of Paecilomyces variotii (2007), Food Biotechnol., 21, 207-216.
[Rodriguez 2008] Rodriguez, H.; de Las Rivas, B.; Gomez-Cordoves, C.; Munoz, R. Characterization of tannase activity in cell-free extracts of Lactobacillus plantarum CECT 748(T) (2008), Int. J. Food Microbiol., 121, 92-98.
[Mohapatra 2007] Mohapatra, P.K.; Mondal, K.C.; Pati, B.R. Production of tannase by the immobilized cells of Bacillus licheniformis KBR6 in Ca-alginate beads (2007), J. Appl. Microbiol., 102, 1462-1467.
[Li 2006] Li, M.; Kai, Y.; Qiang, H.; Dongying, J. Biodegradation of gallotannins and ellagitannins (2006), J. Basic Microbiol., 46, 68-84.
[Mukherjee 2007] Mukherjee, G.; Banerjee, R. Some properties of the food processing enzyme tannase produced in a bioreactor by Aspergillus foetidus (2007), J. Food Sci. Technol., 44, 289-292.
[Noguchi 2007] Noguchi, N.; Ohashi, T.; Shiratori, T.; Narui, K.; Hagiwara, T.; Ko, M.; Watanabe, K.; Miyahara, T.; Taira, S.; Moriyasu, F.; Sasatsu, M. Association of tannase-producing Staphylococcus lugdunensis with colon cancer and characterization of a novel tannase gene (2007), J. Gastroenterol., 42, 346-351.
[Mukherjee 2006] Mukherjee, G.; Banerjee, R. Effects of temperature, pH and additives on the activity of tannase produced by a co-culture of Rhizopus oryzae and Aspergillus foetidus (2006), World J. Microbiol. Biotechnol., 22, 207-212.
[Ramirez 2008] Ramirez, L.; Arrizon, J.; Sandoval, G.; Cardador, A.; Bello-Mendoza, R.; Lappe, P.; Mateos-Diaz, J.C. A new microplate screening method for the simultaneous activity quantification of feruloyl esterases, tannases, and chlorogenate esterases (2008), Appl. Biochem. Biotechnol., 151, 711-723.
[Sharma 2008] Sharma, S.; Agarwal, L.; Saxena, R.K. Purification, immobilization and characterization of tannase from Penicillium variable (2008), Bioresour. Technol., 99, 2544-2551.
[Murugan 2008] Murugan, S.; Devi, P.U.; Mahesh, P.; Suja, S.; Mani, K.R. Production of tannase by Citrobacter freundii under solid state fermentation and its application in fruit juices debittering (2008), Biosci. Biotechnol. Res. Asia, 5, 301-306.
[Costa 2008] Costa, A.M.; Ribeiro, W.X.; Kato, E.; Monteiro, A.R.; Peralta, R.M. Production of tannase by Aspergillus tamarii in submerged cultures (2008), Braz. Arch. Biol. Technol., 51, 399-404.
[Naidu 2008a] Naidu, R.B.; Saisubramanian, N.; Selvakumar, D.; Janardhanan, S.; Puvanakrishnan, R. Partial purification of tannase from Aspergillus foetidus by aqueous two phase extraction and its characterization (2008), Curr. Trends Biotechnol. Pharm., 2, 201-207.
[Battestin 2008] Battestin, V.; Macedo, G.A.; De Freitas, V.A. Hydrolysis of epigallocatechin gallate using a tannase from Paecilomyces variotii (2008), Food Chem., 108, 228-233.
[Yu 2008] Yu, X.; Li, Y. Expression of Aspergillus oryzae tannase in Pichia pastoris and its application in the synthesis of propyl gallate in organic solvent (2008), Food Technol. Biotechnol., 46, 80-85.
[Iwamoto 2008] Iwamoto, K.; Tsuruta, H.; Nishitaini, Y.; Osawa, R. Identification and cloning of a gene encoding tannase (tannin acylhydrolase) from Lactobacillus plantarum ATCC 14917(T) (2008), Syst. Appl. Microbiol., 31, 269-277.
[Chhokar 2010a] Chhokar, V.; Sangwan, M.; Beniwal, V.; Nehra, K.; Nehra, K.S. Effect of additives on the activity of tannase from Aspergillus awamori MTCC9299 (2010), Appl. Biochem. Biotechnol., 160, 2256-2264.
[Noguchi 2010] Noguchi, N.; Goto, K.; Ro, T.; Narui, K.; Ko, M.; Nasu, Y.; Utsumi, K.; Takazawa, K.; Moriyasu, F.; Sasatsu, M. Using the tannase gene to rapidly and simply identify Staphylococcus lugdunensis (2010), Diagn. Microbiol. Infect. Dis., 66, 120-123.
[Curiel 2009] Curiel, J.A.; Rodriguez, H.; Acebron, I.; Mancheno, J.M.; De Las Rivas, B.; Munoz, R. Production and physicochemical properties of recombinant Lactobacillus plantarum tannase (2009), J. Agric. Food Chem., 57, 6224-6230.
[Mahapatra 2009] Mahapatra, S.; Banerjee, D. Extracellular tannase production by endophyitc Hyalopus sp (2009), J. Gen. Appl. Microbiol., 55, 255-259.
[Mata-Gomez 2009] Mata-Gomez, M.; Rodriguez, L.V.; Ramos, E.L.; Renovato, J.; Cruz-Hernandez, M.A.; Rodriguez, R.; Contreras, J.; Aguilar, C.N. A novel tannase from the xerophilic fungus Aspergillus niger GH1 (2009), J. Microbiol. Biotechnol., 19, 987-996.
[Hamdy 2008] Hamdy, H. Purification and characterisation of a newly isolated stable long-life Tannase produced by F. subglutinans (Wollenweber and Reinking) Nelson et al (2008), J. Pharm. Innov., 3, 142-151.
[Boeer 2009] Boeer, E.; Bode, R.; Mock, H.P.; Piontek, M.; Kunze, G. Atan1p-an extracellular tannase from the dimorphic yeast Arxula adeninivorans: molecular cloning of the ATAN1 gene and characterization of the recombinant enzyme (2009), Yeast, 26, 323-337.
[Beena 2011] Beena, P.S.; Basheer, S.M.; Bhat, S.G.; Bahkali, A.H.; Chandrasekaran, M. Propyl gallate synthesis using acidophilic tannase and simultaneous production of tannase and gallic acid by marine Aspergillus awamori BTMFW032 (2011), Appl. Biochem. Biotechnol., 164, 612-628.
[Ramos 2011] Ramos, E.L.; Mata-Gomez, M.A.; Rodriguez-Duran, L.V.; Belmares, R.E.; Rodriguez-Herrera, R.; Aguilar, C.N. Catalytic and thermodynamic properties of a tannase produced by Aspergillus niger GH1 grown on polyurethane foam (2011), Appl. Biochem. Biotechnol., 165, 1141-1151.
[Renovato 2011] Renovato, J.; Gutierrez-Sanchez, G.; Rodriguez-Duran, L.V.; Bergman, C.; Rodriguez, R.; Aguilar, C.N. Differential properties of Aspergillus niger tannase produced under solid-state and submerged fermentations (2011), Appl. Biochem. Biotechnol., 165, 382-395.
[Boeer 2011] Boeer, E.; Breuer, F.S.; Weniger, M.; Denter, S.; Piontek, M.; Kunze, G. Large-scale production of tannase using the yeast Arxula adeninivorans (2011), Appl. Microbiol. Biotechnol., 92, 105-114.
[Chhokar 2010b] Chhokar, V.; Seem, S.; Beniwal, V.; Salar, R.; Nehra, K.; Kumar, A.; Rana, J. Purification and characterization of extracellular tannin acyl hydrolase from Aspergillus heteromorphus MTCC 8818 (2010), Biotechnol. Bioprocess Eng., 15, 793-799.
[Flores-Maltos 2011] Flores-Maltos, A.; Rodriguez-Duran, L.V.; Renovato, J.; Contreras, J.C.; Rodriguez, R.; Aguilar, C.N. Catalytical properties of free and immobilized Aspergillus niger tannase (2011), Enzyme Res., 2011, 768183.
[Curiel 2010] Curiel, J.A.; Betancor, L.; de las Rivas, B.; Munoz, R.; Guisan, J.M.; Fernandez-Lorente, G. Hydrolysis of tannic acid catalyzed by immobilized-stabilized derivatives of tannase from Lactobacillus plantarum (2010), J. Agric. Food Chem., 58, 6403-6409.
[Yao 2011] Yao, J.; Fan, X.J.; Lu, Y.; Liu, Y.H. Isolation and characterization of a novel tannase from a metagenomic library (2011), J. Agric. Food Chem., 59, 3812-3818.
[Raghuwanshi 2011] Raghuwanshi, S.; Dutt, K.; Gupta, P.; Misra, S.; Saxena, R.K. Bacillus sphaericus: the highest bacterial tannase producer with potential for gallic acid synthesis (2011), J. Biosci. Bioeng., 111, 635-640.
[Beena 2010] Beena, P.S.; Soorej, M.B.; Elyas, K.K.; Sarita, G.B.; Chandrasekaran, M. Acidophilic tannase from marine Aspergillus awamori BTMFW032 (2010), J. Microbiol. Biotechnol., 20, 1403-1414.
[Goncalves 2011] Goncalves, H.; Riul, A.; Terenzi, H.; Jorge, J.; Guimaraes, L. Extracellular tannase from Emericella nidulans showing hypertolerance to temperature and organic solvents (2011), J. Mol. Catal. B, 71, 29-35.
[Sharma 2011] Sharma, K.; John, P. Purification and characterization of tannase and tannase gene from Enterobacter sp. (2011), Process Biochem., 46, 240-244.
[Ordonez 2011] Ordonez, R.; Colombo, I.; Alberto, M.; Isla, M. Production of tannase from wood-degrading fungus using as substrate plant residues: purification and characterization (2011), World J. Microbiol. Biotechnol., 27, 2325-2333.
[Wu 2013] Wu, M.; Peng, X.; Wen, H.; Wang, Q.; Chen, Q.; McKinstry, W.J.; Ren, B. Expression, purification, crystallization and preliminary X-ray analysis of tannase from Lactobacillus plantarum (2013), Acta Crystallogr. Sect. F, 69, 456-459.
[Jimenez 2014a] Jimenez, N.; Esteban-Torres, M.; Mancheno, J.M.; de Las Rivas, B.; Munoz, R. Tannin degradation by a novel tannase enzyme present in some Lactobacillus plantarum strains (2014), Appl. Environ. Microbiol., 80, 2991-2997.
[Jimenez 2014b] Jimenez, N.; Barcenilla, J.M.; de Felipe, F.L.; de Las Rivas, B.; Munoz, R. Characterization of a bacterial tannase from Streptococcus gallolyticus UCN34 suitable for tannin biodegradation (2014), Appl. Microbiol. Biotechnol., 98, 6329-6337.
[Gayen 2013] Gayen, S.; Ghosh, U. Purification and characterization of tannin acyl hydrolase produced by mixed solid state fermentation of wheat bran and marigold flower by Penicillium notatum NCIM 923 (2013), BioMed Res. Int., 2013, 596380.
[Jana 2014] Jana, A.; Halder, S.K.; Banerjee, A.; Paul, T.; Pati, B.R.; Mondal, K.C.; Das Mohapatra, P.K. Biosynthesis, structural architecture and biotechnological potential of bacterial tannase: a molecular advancement (2014), Biores. Technol., 157, 327-340.
[Goncalves 2013] Goncalves, H.B.; Jorge, J.A.; Pessela, B.C.; Lorente, G.F.; Guisan, J.M.; Guimaraes, L.H. Characterization of a tannase from Emericella nidulans immobilized on ionic and covalent supports for propyl gallate synthesis (2013), Biotechnol. Lett., 35, 591-598.
[Ueda 2014] Ueda, S.; Nomoto, R.; Yoshida, K.; Osawa, R. Comparison of three tannases cloned from closely related Lactobacillus species: L. plantarum, L. paraplantarum, and L. pentosus (2014), BMC Microbiol., 14, 87.
[Mizuno 2014] Mizuno, T.; Shiono, Y.; Koseki, T. Biochemical characterization of Aspergillus oryzae native tannase and the recombinant enzyme expressed in Pichia pastoris (2014), J. Biosci. Bioeng., 118, 392-395.
[Yao 2014a] Yao, J.; Chen, Q.; Zhong, G.; Cao, W.; Yu, A.; Liu, Y. Immobilization and characterization of tannase from a metagenomic library and its use for removal of tannins from green tea infusion (2014), J. Microbiol. Biotechnol., 24, 80-86.
[Yao 2014b] Yao, J.; Guo, G.; Ren, G.; Liu, Y. Production, characterization and applications of tannase (2014), J. Mol. Catal. B, 101, 137-147.
[Zhang 2014] Zhang, S.; Chen, S.; Huang, J.; Lin, J.; Nong, J.; Zhu, H.; Cao, Y. Preparation and properties of high activity tannase with Aspergillus niger T3-5-1 (2014), Mod. Food Sci. Technol., 30, 137-143.
[Ma 2015] Ma, W.L.; Zhao, F.F.; Ye, Q.; Hu, Z.X.; Yan, D.; Hou, J.; Yang, Y. production and partial purification of tannase from Aspergillus ficuum Gim 3.6 (2015), Prep. Biochem. Biotechnol., 45, 754-768.
[Matoba 2013] Matoba, Y.; Tanaka, N.; Noda, M.; Higashikawa, F.; Kumagai, T.; Sugiyama, M. Crystallographic and mutational analyses of tannase from Lactobacillus plantarum (2013), Proteins, 81, 2052-2058.
[Cavalcanti 2018] Cavalcanti, R.M.F.; Jorge, J.A.; Guimaraes, L.H.S. Characterization of Aspergillus fumigatus CAS-21 tannase with potential for propyl gallate synthesis and treatment of tannery effluent from leather industry (2018), 3 Biotech, 8, 270 .
[Roy 2018] Roy, S.; Parvin, R.; Ghosh, S.; Bhattacharya, S.; Maity, S.; Banerjee, D. Occurrence of a novel tannase (tanBLP) in endophytic Streptomyces sp. AL1L from the leaf of Ailanthus excelsa Roxb (2018), 3 Biotech, 8, 33 .
[Chaitanyakumar 2016] Chaitanyakumar, A.; Anbalagan, M. Expression, purification and immobilization of tannase from Staphylococcus lugdunensis MTCC 3614 (2016), AMB Express, 6, 89 .
[Wang 2018] Wang, D.; Liu, Y.; Lv, D.; Hu, X.; Zhong, Q.; Zhao, Y.; Wu, M. Substrates specificity of tannase from Streptomyces sviceus and Lactobacillus plantarum (2018), AMB Express, 8, 147 .
[Koseki 2017] Koseki, T.; Otsuka, M.; Mizuno, T.; Shiono, Y. Mutational analysis of Kex2 recognition sites and a disulfide bond in tannase from Aspergillus oryzae (2017), Biochem. Biophys. Res. Commun., 482, 1165-1169 .
[Prendecka 2016] Prendecka, M.; Jaszek, M.; Graz, M.; Gluszak, N.; Malysz, K.; Nowak, A.; Zuchowski, J.; Malecka-Massalska, T. Stimulation of the activity of a novel tannase produced in white-rot fungi Phellinus pini, Fomes fomentarius, and Tyromyces pubescens by medium supplementation (2016), Biotechnol. Appl. Biochem., 63, 652-658 .
[Mahmoud 2018] Mahmoud, A.E.; Fathy, S.A.; Rashad, M.M.; Ezz, M.K.; Mohammed, A.T. Purification and characterization of a novel tannase produced by Kluyveromyces marxianus using olive pomace as solid support, and its promising role in gallic acid production (2018), Int. J. Biol. Macromol., 107, 2342-2350 .
[Abdel-Naby 2016] Abdel-Naby, M.A.; El-Tanash, A.B.; Sherief, A.D. Structural characterization, catalytic, kinetic and thermodynamic properties of Aspergillus oryzae tannase (2016), Int. J. Biol. Macromol., 92, 803-811 .
[Sharma 2017] Sharma, D.; Mal, G.; Kannan, A.; Bhar, R.; Sharma, R.; Singh, B. Degradation of euptox A by tannase-producing rumen bacteria from migratory goats (2017), J. Appl. Microbiol., 123, 1194-1202 .
[Koseki 2018] Koseki, T.; Ichikawa, K.; Sasaki, K.; Shiono, Y. Characterization of a novel Aspergillus oryzae tannase expressed in Pichia pastoris (2018), J. Biosci. Bioeng., 126, 553-558 .
[Fuentes-Garibay 2015] Fuentes-Garibay, J.A.; Aguilar, C.N.; Rodriguez-Herrera, R.; Guerrero-Olazaran, M.; Viader-Salvado, J.M. Tannase sequence from a xerophilic Aspergillus niger strain and production of the enzyme in Pichia pastoris (2015), Mol. Biotechnol., 57, 439-447 .
[Liu 2018] Liu, F.; Wang, B.; Ye, Y.; Pan, L. High level expression and characterization of tannase tan7 using Aspergillus niger SH-2 with low-background endogenous secretory proteins as the host (2018), Protein Expr. Purif., 144, 71-75 .
[Kim 2019] Kim, M.; Kim, D.; Gebru, Y.; Kim, G.; Kim, D.; Kim, J.; Han, H.; Kim, M. Partial purification and characterization of a thermostable mushroom tannase induced during solid state fermentation of Toxicodendron vernicifluum stem bark by Fomitella fraxinea (2019), Biocatal. Agricult. Biotechnol., 20, 101177.
[Liang 2020] Liang, W.; Xiong, T.; Wang, X.; Deng, H.; Bai, Y.; Fan, T.P.; Zheng, X.; Cai, Y. A novel feruloyl esterase with high rosmarinic acid hydrolysis activity from Bacillus pumilus W3 (2020), Int. J. Biol. Macromol., 161, 525-530.
[Ristinmaa 2022] Ristinmaa, A.S.; Coleman, T.; Cesar, L.; Langborg Weinmann, A.; Mazurkewich, S.; Braenden, G.; Hasani, M.; Larsbrink, J. Structural diversity and substrate preferences of three tannase enzymes encoded by the anaerobic bacterium Clostridium butyricum (2022), J. Biol. Chem., 298, 101758.